gentiopicroside
Mus musculus, Comparative Toxicogenomics Database, MeSH C012997

Interactions in context:
- gentiopicroside inhibits the reaction [[Galactosamine co-treated with Lipopolysaccharides] results in increased expression of BAX protein] (PMID 20558151)
- gentiopicroside inhibits the reaction [[Galactosamine co-treated with Lipopolysaccharides] results in decreased expression of BCL2 protein] (PMID 20558151)
- gentiopicroside inhibits the reaction [[Galactosamine co-treated with Lipopolysaccharides] results in increased cleavage of and results in increased activity of CASP3 protein] (PMID 20558151)
- gentiopicroside inhibits the reaction [[[Galactosamine co-treated with Lipopolysaccharides] results in increased cleavage of and results in increased activity of CASP3 protein] which results in increased cleavage of PARP1 protein] (PMID 20558151)
- gentiopicroside inhibits the reaction [[Galactosamine co-treated with Lipopolysaccharides] results in increased expression of CASP3 protein modified form] (PMID 20558151)
- gentiopicroside inhibits the reaction [[Galactosamine co-treated with Lipopolysaccharides] results in increased cleavage of and results in increased activity of CASP8 protein] (PMID 20558151)
- gentiopicroside inhibits the reaction [[Galactosamine co-treated with Lipopolysaccharides] results in increased expression of CASP8 protein modified form] (PMID 20558151)
- gentiopicroside inhibits the reaction [[Galactosamine co-treated with Lipopolysaccharides] results in increased cleavage of and results in increased activity of CASP9 protein] (PMID 20558151)
- gentiopicroside inhibits the reaction [[Galactosamine co-treated with Lipopolysaccharides] results in increased expression of CASP9 protein modified form] (PMID 20558151)
- gentiopicroside analog inhibits the reaction [Galactose results in increased expression of CDK5R1 protein] (PMID 36878094)
- gentiopicroside analog inhibits the reaction [Galactose results in decreased expression of CTNNB1 protein] (PMID 36878094)
- gentiopicroside inhibits the reaction [[Galactosamine co-treated with Lipopolysaccharides] results in increased localization of CYCS protein] (PMID 20558151)
- gentiopicroside analog inhibits the reaction [Galactose results in increased expression of and results in decreased phosphorylation of GSK3B protein] (PMID 36878094)
- [Galactose co-treated with gentiopicroside analog] results in increased expression of LRP6 protein (PMID 36878094)
- gentiopicroside inhibits the reaction [[Galactosamine co-treated with Lipopolysaccharides] results in increased expression of MAPK1 protein modified form] (PMID 20558151)
- gentiopicroside inhibits the reaction [[Galactosamine co-treated with Lipopolysaccharides] results in increased expression of MAPK3 protein modified form] (PMID 20558151)
- gentiopicroside analog inhibits the reaction [Galactose results in increased expression of MAPT protein] (PMID 36878094)
- gentiopicroside analog inhibits the reaction [Galactose results in increased expression of PSENEN protein] (PMID 36878094)
- gentiopicroside analog inhibits the reaction [Galactose results in decreased expression of REST protein] (PMID 36878094)
- gentiopicroside inhibits the reaction [[Galactosamine co-treated with Lipopolysaccharides] results in increased expression of TNF protein] (PMID 20558151)

Effects on cell and tissue processes:
- gentiopicroside analog inhibits the reaction [Galactose results in decreased memory], in Brain (PMID 36878094)
- gentiopicroside analog inhibits the reaction [Galactose results in increased positive regulation of microglial cell activation], in Brain, Cerebral Cortex (PMID 36878094)
- gentiopicroside analog inhibits the reaction [Lipopolysaccharides results in increased positive regulation of microglial cell activation], in Brain, Microglia, Cell Line (PMID 36878094)
